Relations of Homo sapiens P2RY10 in Comparative Toxicogenomics Database, through Pathway Commons
Pathway Commons computed the links between genes from records about chemicals. Many just mean that two genes share a chemical or a treatment in the cited papers.

P2RY10 has its expression controlled by PIK3CA [PMID 20453058].
P2RY10 is affected by 17beta-estradiol [PMID 22217510]; CGP 52608 [PMID 28238834]; Delta(9)-tetrahydrocannabinol [PMID 32103029]; aflatoxin B1 [PMID 27153756]; benzo[a]pyrene [PMID 27901495]; calcitriol [PMID 16002434]; coumarin [PMID 35688186]; disodium selenite [PMID 18175754]; diuron [PMID 35967413]; formaldehyde [PMID 23649840]; methyl methanesulfonate [PMID 23649840]; nickel atom [PMID 24768652]; norethisterone acetate [PMID 22217510]; ozone [PMID 35430440]; perfluorooctanoic acid [PMID 36326898]; silicon dioxide [PMID 25895662]; valproic acid [PMID 29154799].
P2RY10 is in a complex with RORA.